LYS14 (SGD:S000002441)
GO-CAM causal activity model. Organism: Saccharomyces cerevisiae S288C.

Annotated activities:
- LYS14 has RNA polymerase II cis-regulatory region sequence-specific DNA binding [direct assay: PMID 9701810]
- LYS14 acts in positive regulation of lysine biosynthetic process via alpha-aminoadipate and saccharopine [mutant phenotype: PMID 3123231]
- LYS14 acts in positive regulation of transcription by RNA polymerase II [direct assay: PMID 11952910]
- LYS14 has sequence-specific DNA binding [high throughput direct assay: PMID 19158363]
- LYS14 has zinc ion binding [automatically integrated combinatorial: PMID 30358795]
Other statements:
- LYS14 (located in nucleus) [direct assay: PMID 10975256]